Complex: MERS-CoV polymerase complex
Organism: Betacoronavirus England 1
Complex Portal accession: CPX-5779
Assembly: Heterotetramer

RNA-directed 5'-3' RNA polymerase of the MERS coronavirus which consists of the main polymerase protein NSP12 and a stoichiometric variant of the primase complex (CPX-5746). Extends partially double-stranded RNA templates and is probably also required for transcription initiation, though the mechanism for this has yet to be determined. Complex formation enhances dsRNA binding of the individual protomers.

Properties: Primase complex without polymerase has a different stoichiometry (8:8). NSP12 possesses conserved motifs involved in template binding, NTP binding, and polymerization that assume a structure resembling a cupped “right hand”. The NSP7-NSP8 heterodimer binds to the index finger loop and may facilitates the interaction of NSP12 with additional components of the RNA synthesis machinery. The second NSP8 molecule binds close to the RNA template-binding channel.

Gene Ontology: RNA-directed 5'-3' RNA polymerase activity (GO:0003968); double-stranded RNA binding (GO:0003725); viral RNA genome replication (GO:0039694); viral RNA-directed RNA polymerase complex (GO:0031381)

Components:
rep processed chain (Replicase polyprotein 1ab, UniProt K9N7C7-PRO_0000422445), 1 copy
rep processed chain (Replicase polyprotein 1ab, UniProt K9N7C7-PRO_0000422446), 2 copies
rep processed chain (Replicase polyprotein 1ab, UniProt K9N7C7-PRO_0000422449), 1 copy

Disease: Coronavirus infectious disease [EFO:0007224]: results in infection in animals and humans, has material basis in coronaviruses, which are transmitted by droplet spread of respiratory secretions or transmitted by ingestion of contaminated food.
EC: 2.7.7.48
Evidence: biological system reconstruction evidence based on inference from background scientific knowledge used in manual assertion (ECO:0005547)
References: PMID 30135128, PMID 31138817, PMID 32288963, PMID 19875418